NAD(+) biosynthesis in Burkholderia cenocepacia (strain HI2424)

Class: Cofactor biosynthesis

Sub-pathway: NAD(+) from deamido-NAD(+) (ammonia route)
Step 1 of 1: NH(3)-dependent NAD(+) synthetase, gene nadE (Bcen2424_5278), UniProt A0B2Y5, EC 6.3.1.5
  deamido-NAD(+) + NH4(+) + ATP = AMP + diphosphate + NAD(+) + H(+) [RHEA:21188]
  Evidence for the pathway: by sequence model

Sub-pathway: nicotinate D-ribonucleotide from nicotinate
Step 1 of 1: Nicotinate phosphoribosyltransferase, gene pncB (Bcen2424_1100), UniProt A0K5S6, EC 6.3.4.21
  5-phospho-alpha-D-ribose 1-diphosphate + nicotinate + ATP + H2O = nicotinate beta-D-ribonucleotide + ADP + phosphate + diphosphate [RHEA:36163]
  Function: Catalyzes the synthesis of beta-nicotinate D-ribonucleotide from nicotinate and 5-phospho-D-ribose 1-phosphate at the expense of ATP.
  Evidence for the pathway: by sequence model

Sub-pathway: quinolinate from iminoaspartate
Step 1 of 1: Quinolinate synthase, gene nadA (Bcen2424_2506), UniProt A0K9S9, EC 2.5.1.72
  iminosuccinate + dihydroxyacetone phosphate => quinolinate + phosphate + 2 H2O + H(+) [RHEA:25888]
  Cofactors: [4Fe-4S] cluster
  Location: Cytoplasm
  Evidence for the pathway: by sequence model
